Chromaffin granule amine transporter (gene SLC18A1, UniProt P54219, HMDBP03857, locus 8p21.3); also called Solute carrier family 18 member 1, VAT1, Vesicular amine transporter 1

Organism: Homo sapiens
Type: enzyme
Location: Cytoplasmic vesicle; Multi-pass membrane protein; Cytoplasmic vesicle membrane
General function: Carbohydrate transport and metabolism
Specific function: Involved in the vesicular transport of biogenic amines
Domains: MFS_1 (PF07690)

Associated metabolites
Methamphetamine (PMID 15955613, 9587917, 17209801)

Gene Ontology
Component: membrane; cell; integral to membrane; intrinsic to membrane
Function: drug transporter activity; transporter activity
Process: transport; drug transport; physiological process; cellular physiological process

References
PMID 8643547